Itgav (MGI:MGI:96608)
GO-CAM causal activity model. Organism: Mus musculus.

Annotated activities:
- Itgav acts causally upstream of or within blood vessel development [PMID 12370313]
- Itgav acts causally upstream of or within apoptotic cell clearance (occurs in mammary gland epithelium) [PMID 15647754]
Other statements:
- Itgav (located in external side of plasma membrane (part of fibroblast)) [PMID 9553049]
- Itgav (located in external side of plasma membrane (part of monocyte)) [PMID 8557754]
- Itgav (located in focal adhesion) [PMID 29162887]
- Itgav (located in nucleus) [PMID 22027834]
- Itgav (located in plasma membrane) [PMID 14566019]